4-nonylphenol
Onychostoma barbatulum, Comparative Toxicogenomics Database, MeSH C041594

4-nonylphenol results in increased expression of mRNA:
- ESR1, ESR2 (PMID 17258427)
